Cobalamin regulon
Shewanella piezotolerans WP3, RegPrecise 3

Biological process: Cobalamin biosynthesis
Effector: Adenosylcobalamin
Regulator family: RF00174
Regulog: Cobalamin - Shewanellaceae
Regulator type: RNA regulatory element
Size: 8 genes in 2 operons
Method: comparative genomics reconstruction; positions are relative to the first gene's start codon

Regulated operons:
- btuD-btuC-cobT-cobS-cobU-cbiP-btuR. Element: AAACTAAATTTGAGT... at -204 (score 42.8). Genes: btuD (swp_0994): Vitamin B12 ABC transporter, ATPase component BtuD; btuC (swp_0995): Vitamin B12 ABC transporter, permease component BtuC; cobT (swp_0996): Nicotinate-nucleotide--dimethylbenzimidazole phosphoribosyltransferase (EC 2.4.2.21); cobS (swp_0997): Cobalamin synthase; cobU (swp_0998): Adenosylcobinamide-phosphate guanylyltransferase (EC 2.7.7.62); cbiP (swp_0999): Cobyric acid synthase; btuR (swp_1000): Cob(I)alamin adenosyltransferase (EC 2.5.1.17).
- btuB. Element: CTAACTAGTCAACTT... at -321 (score 73.8). Genes: btuB (swp_3945): Outer membrane vitamin B12 receptor BtuB.
